Coenzyme A biosynthesis in Escherichia coli O7:K1 (strain IAI39 / ExPEC)

Class: Cofactor biosynthesis

Sub-pathway: CoA from (R)-pantothenate
Step 1 of 5: Pantothenate kinase, gene coaA (ECIAI39_4363), UniProt B7NR61, EC 2.7.1.33
  (R)-pantothenate + ATP = (R)-4'-phosphopantothenate + ADP + H(+) [RHEA:16373]
  Location: Cytoplasm
  Evidence for the pathway: by sequence model
Step 4 of 5: Phosphopantetheine adenylyltransferase, gene coaD (ECIAI39_4152), UniProt B7NPE0, EC 2.7.7.3
  (R)-4'-phosphopantetheine + ATP + H(+) = 3'-dephospho-CoA + diphosphate [RHEA:19801]
  Cofactors: Mg(2+)
  Location: Cytoplasm
  Function: Reversibly transfers an adenylyl group from ATP to 4'-phosphopantetheine, yielding dephospho-CoA (dPCoA) and pyrophosphate.
  Evidence for the pathway: by sequence model
